EC 2.3.1.183: phosphinothricin acetyltransferase (BRENDA) (part 1 of 2)
Reaction: acetyl-CoA + Phosphinothricin = CoA + N-acetylphosphinothricin
Class: Transferases > Acyltransferases > Transferring groups other than aminoacyl groups
Synonyms: BAR, hpat, L-PPT N-acetyltransferase, MAT, methionine sulfone N-acetyltransferase, Pat, phosphinothricin acetyltransferase, phosphinothricin N-acetyltransferase, phosphinothricin-N-acetyltransferase, PitA, PPT acetyltransferase
BRENDA pathways: arginine metabolism
KEGG pathways: Biosynthesis of secondary metabolites; Phosphonate and phosphinate metabolism
MetaCyc pathways: L-arginine biosynthesis II (acetyl cycle); L-arginine biosynthesis III (via N-acetyl-L-citrulline); L-ornithine biosynthesis I; phosalacine biosynthesis; phosphinothricin tripeptide biosynthesis

Bartsch, K.; Tebbe, C.C. Initial steps in the degradation of phosphinothricin (glufosinate) by soil bacteria (1989), Appl. Environ. Microbiol., 55, 711-716.
Organisms: Alcaligenes faecalis, Rhodococcus sp., Rhodococcus sp. DX-35, Sphingomonas paucimobilis, Sphingomonas paucimobilis FX-90
Natural substrates and products: acetyl-CoA + L-phosphinothricin -> CoA + L-N-acetylphosphinothricin (stereospecific reaction, no activity with D-isomer) [Alcaligenes faecalis, Rhodococcus sp., Sphingomonas paucimobilis, Rhodococcus sp. DX-35, Sphingomonas paucimobilis FX-90]
Substrates and products: acetyl-CoA + L-phosphinothricin -> CoA + L-N-acetylphosphinothricin (i.e. L-homoalanin-4-yl(methyl)phosphinic acid, the active ingredient of the herbicide BASTA, stereospecific reaction, no activity with D-isomer) [Alcaligenes faecalis, Rhodococcus sp., Sphingomonas paucimobilis, Rhodococcus sp. DX-35, Sphingomonas paucimobilis FX-90]
Cofactors: acetyl-CoA [Alcaligenes faecalis, Rhodococcus sp., Sphingomonas paucimobilis]
Activators (+): the enzyme activity is inducible 10fold by L-phosphinothricin [Alcaligenes faecalis]
Inhibitors (-): aminooxyacetic acid [Rhodococcus sp.]
Specific activity: 0.02 µmol/min/mg (induced activity, cell extract) [Alcaligenes faecalis]; 0.0212 µmol/min/mg (strain DX-35, cell extract) [Rhodococcus sp.]
Source tissue: the organism cannot utilize L-phosphinothricin as a sole source of nitrogen [Alcaligenes faecalis]; the organism is able to utilize L-phosphinothricin as a sole source of nitrogen [Rhodococcus sp., Sphingomonas paucimobilis]
pH optimum: 8.2 (assay at) [Alcaligenes faecalis, Rhodococcus sp., Sphingomonas paucimobilis]
Temperature optimum: 30 °C (assay at) [Alcaligenes faecalis, Rhodococcus sp., Sphingomonas paucimobilis]
Names used: L-PPT N-acetyltransferase [Alcaligenes faecalis, Rhodococcus sp., Sphingomonas paucimobilis]

De Block, M.; Botterman, J.; Vandewiele, M.; Dockx, J.; Thoen, C.; Gossele, V.; Movva, N.R.; Thompson, C.; Van Montagu, M.; Leemans, J. Engineering herbicide resistance in plants by expression of a detoxifying enzyme (1987), EMBO J., 6, 2513-2518.
Organisms: Streptomyces hygroscopicus
Protein: gene bar
Natural substrates and products: acetyl-CoA + bialaphos -> CoA + L-N-acetylphosphinothricin bialophos; acetyl-CoA + L-phosphinothricin -> CoA + L-N-acetylphosphinothricin
Substrates and products: acetyl-CoA + bialaphos -> CoA + L-N-acetylphosphinothricin bialophos (bialaphos is a tripeptide containing L-phosphinothricin and two L-alanines)
Cofactors: acetyl-CoA
Variants: construction of transgenic Nicotiana tabacum plants by Agrobacterium tumefaciens transfection system, expression of the enzyme confers resistance to the herbicide L-phosphothricin, overview
Cloning: gene bar, subcloning in Escherichia coli, functional expression in Nicotiana tabacum protoplasts using the Agrobacterium tumefaciens transfection system and The S35 CMV vector
Names used: Pat

Botterman, J.; Gossele, V.; Thoen, C.; Lauwereys, M. Characterization of phosphinothricin acetyltransferase and C-terminal enzymatically active fusion proteins (1991), Gene, 102, 33-37.
Organisms: Streptomyces hygroscopicus
Protein: gene bar
Natural substrates and products: acetyl-CoA + L-phosphinothricin -> CoA + L-N-acetylphosphinothricin
Cofactors: acetyl-CoA
KM: Michaelis-Menten kinetic analysis of the recombinant wild-type and modified enzymes
pH optimum: 7.5
pH range: 6-9 (no activity at pH 5.0 and pH 10.0)
Temperature optimum: 45-55 °C
Temperature range: 10-55 °C
Cloning: gene bar, expression in Escherichia coli with gene fragments fused to the 3' end, the fusion gene product shows unaltered kinetic properties compared to the unmodified gene product
Application: molecular biology (the bar gene represents a selectable and assayable reporter gene especially suitable for 3-terminal gene fusions)
Names used: Pat; PPT acetyltransferase

Strauch, E.; Wohlleben, W.; Puhler, A. Cloning of a phosphinothricin N-acetyltransferase gene from Streptomyces viridochromogenes Tu494 and its expression in Streptomyces lividans and Escherichia coli (1988), Gene, 63, 65-74.
Organisms: Streptomyces viridochromogenes, Streptomyces viridochromogenes Tue494
Protein: gene PttR [Streptomyces viridochromogenes, Streptomyces viridochromogenes Tue494]
pH optimum: 7 (assay at) [Streptomyces viridochromogenes]
Temperature optimum: 30 °C (assay at) [Streptomyces viridochromogenes]
Cloning: gene PttR, cloning of the gene from an phosphinothricin-tripeptide-resistant mutant, DNA and amino acid sequence determination and analysis, promoter analysis, expression in Streptomyces lividans strain TK23 and Escherichia coli strain JM83 using different plasmids, overview, the gene confers resistance to L-phosphinothricin [Streptomyces viridochromogenes]
Names used: phosphinothricin N-acetyltransferase [Streptomyces viridochromogenes]

Wohllehen, W.; Arnold, W.; Broer, L.; Hillemaan, D.; Strauch, E.; Ptihler, A. Nucleotide sequence of the phosphinothricin N-acetyltransferase gene from Streptomyces viridochromogenes Tü494 and its expression in Nicotiana tabacum (1988), Gene, 70, 25-37.
Organisms: Streptomyces viridochromogenes, Streptomyces viridochromogenes Tue494
Protein: gene pat [Streptomyces viridochromogenes, Streptomyces viridochromogenes Tue494]
Variants: construction of insertion mutants of pat, phenotypes and genetic regulation [Streptomyces viridochromogenes]
Subunits: x * 20621, nucleotide sequence calculation [Streptomyces viridochromogenes]
Molecular weight: 20621 Da (x * 20621, nucleotide sequence calculation) [Streptomyces viridochromogenes]
Cloning: gene pat, DNA and amino acid sequence determination and analysis, translation of pat is initiated by a GTG codon, functional expression in transgenic Nicotiana tabacum plants by Agrobacterium tumefaciens strain LBA4404-mediated leaf-disc transformation replacing the GTG start codon by ATG, expression of wild-type and mutant enzymes in Streptomyces lividans strain TK23 and in Escherichia coli strains JM83 and S17.1, the gene confers resistance to L-phosphinothricin [Streptomyces viridochromogenes]
Names used: phosphinothricin N-acetyltransferase [Streptomyces viridochromogenes]

Xu, W.; Huang, K.; Zhao, H.; Luo, Y. Application of immunoaffinity column as cleanup tool for an enzyme linked immunosorbent assay of phosphinothricin-N-acetyltransferase detection in genetically modified maize and rape (2005), J. Agric. Food Chem., 53, 4315-4321.
Organisms: Streptomyces hygroscopicus
Protein: bar (P16426) (gene bar; gene bar)
Natural substrates and products: acetyl-CoA + L-phosphinothricin -> CoA + L-N-acetylphosphinothricin (the enzyme is responsible for resistance to L-phosphinothricin and bialaphos)
Substrates and products: acetyl-CoA + L-phosphinothricin -> CoA + L-N-acetylphosphinothricin
Cofactors: acetyl-CoA
Variants: construction of transgenic Zea mays and Brassica sp. plants expressing the bar gene, expression analysis, overview
Cloning: gene bar, DNA and amino acid sequence determination and analysis, expression of His-tagged enzyme in Escherichia coli strain BL21(DE3), expression in transgenic maize and rape plant leaves
Purification: recombinant His-tagged enzyme from Escherichia coli strain BL21(DE3) by nickel affinity chromatography, recombinant enzyme from transgenic maize and rape plants by immunoaffinity chromatography, method development, overview
Names used: Pat; phosphinothricin-N-acetyltransferase

Kang, T.J.; Seo, J.E.; Loc, N.H.; Yang, M.S. Herbicide resistance of tobacco chloroplasts expressing the bar gene (2003), Mol. Cells, 16, 60-66.
Organisms: Streptomyces hygroscopicus
Protein: gene bar
Natural substrates and products: acetyl-CoA + L-phosphinothricin -> CoA + L-N-acetylphosphinothricin
Cofactors: acetyl-CoA
pH optimum: 7 (assay at)
Temperature optimum: 30 °C (assay at)
Cloning: gene bar, transformation of and expression in chloroplasts of Nicotiana tabacum cv. Havana, reciprocal crosses between wild type and transplastomic tobacco plants confirms maternal inheritance of the PPT resistance and high levels of PAT activity in the transplastomic plants, phenotype, overview
Names used: Pat

van der Hoeven, C.; Dietz, A.; Landsmann, J. Expression of phosphinothricin acetyltransferase from the root specific pat promoter in transgenic tobacco plants is sufficient for herbicide tolerance (1994), Plant Cell Rep., 14, 165-170.
Organisms: Streptomyces viridochromogenes
Natural substrates and products: acetyl-CoA + L-phosphinothricin -> CoA + L-N-acetylphosphinothricin
Cofactors: acetyl-CoA
Temperature optimum: 37 °C (assay at)
Cloning: gene pat, expression in Nicotiana tabacum var. W38 plant leaves and roots using the root-specific pat promoter of the hemoglobin gene from Parasponia andersonii, the transgenic tobacco plants show herbicide tolerance, overview
Names used: Pat

Droege-Laser, W.; Siemeling, U.; Puhler, A.; Broer, I. The metabolites of the herbicide L-phosphinothricin (glufosinate). Identification, stability, and mobility in transgenic, herbicide-resistant, and untransformed plants (1994), Plant Physiol., 105, 159-166.
Organisms: Streptomyces viridochromogenes, Streptomyces viridochromogenes DSM 40736 / JCM 4977 / BCRC 1201 / Tue 494 / Tu 494
Protein: strain Tü494 [Streptomyces viridochromogenes, Streptomyces viridochromogenes DSM 40736 / JCM 4977 / BCRC 1201 / Tue 494 / Tu 494]
Natural substrates and products: acetyl-CoA + L-phosphinothricin -> CoA + L-N-acetylphosphinothricin (the enzyme confers resistance to the herbicide phosphinothricin, which is deaminated to form its corresponding oxo acid 4-methylphosphinico-2-oxo-butanoic acid, which subsequently is decarboxylated to form 3-methylphosphinico-propanoic acid, a stable compound in the plant) [Streptomyces viridochromogenes, Streptomyces viridochromogenes DSM 40736 / JCM 4977 / BCRC 1201 / Tue 494 / Tu 494]
Substrates and products: acetyl-CoA + L-phosphinothricin -> CoA + L-N-acetylphosphinothricin [Streptomyces viridochromogenes, Streptomyces viridochromogenes DSM 40736 / JCM 4977 / BCRC 1201 / Tue 494 / Tu 494]
Cofactors: acetyl-CoA [Streptomyces viridochromogenes]
Cloning: gene pat, expression in transgenic Nicotiana tabacum, Daucus carota, and Medicago sativa plants, the functional expression of gene pat confers resistance to the herbicide L-phosphinothricin [Streptomyces viridochromogenes]

Droege, W.; Broer, I.; Puehler, A. Transgenic plants containing the phosphinothricin-N-acetyltransferase gene metabolize the herbicide L-phosphinothricin (glufosinate) differently from untransformed plants (1992), Planta, 187, 142-151.
Organisms: Streptomyces viridochromogenes, Streptomyces viridochromogenes Tue494
Protein: gene pat [Streptomyces viridochromogenes, Streptomyces viridochromogenes Tue494]
Natural substrates and products: acetyl-CoA + L-phosphinothricin -> CoA + L-N-acetylphosphinothricin (the enzyme confers resistance to the herbicide phosphinothricin, which is deaminated to form its corresponding oxo acid 4-methylphosphinico-2-oxo-butanoic acid, which subsequently is decarboxylated to form 3-methylphosphinico-propanoic acid, a stable compound in the plant) [Streptomyces viridochromogenes, Streptomyces viridochromogenes Tue494]
Substrates and products: acetyl-CoA + L-phosphinothricin -> CoA + L-N-acetylphosphinothricin (analysis of degradation of L-phosphinothricin 14C-labeled specifically at different C-atoms, overview; product: product determination and identification) [Streptomyces viridochromogenes, Streptomyces viridochromogenes Tue494]
Cofactors: acetyl-CoA [Streptomyces viridochromogenes]
Variants: transgenic Nicotiana tabacum and Daucus carota plants expressing the enzyme are resistant to L-phosphinothricin, L-phosphinothricin metabolism including decarboxylation and CO2 release in wild-type plants and transgenic plants, overview [Streptomyces viridochromogenes]
pH optimum: 7.5 (assay at) [Streptomyces viridochromogenes]
Temperature optimum: 30 °C (assay at) [Streptomyces viridochromogenes]
Cloning: gene pat, functional expression in transgenic Nicotiana tabacum and Daucus carota plant leaves using the Agrobacterium tumefaciens strain LBA4404 transfection of leaves and direct gene transfer to protoplasts, respectively, subcloning in Escherichia coli strain S 17. I, the transgenic plants are resistant to L-phosphinothricin [Streptomyces viridochromogenes]
Names used: Pat [Streptomyces viridochromogenes]; phosphinothricin-N-acetyltransferase [Streptomyces viridochromogenes]

Madduri, K.M.; Snodderley, E.M. Expression of phosphinothricin N-acetyltransferase in Escherichia coli and Pseudomonas fluorescens: Influence of mRNA secondary structure, host, and other physiological conditions (2007), Protein Expr. Purif., 55, 352-360.
Organisms: Streptomyces viridochromogenes
Natural substrates and products: acetyl-CoA + phosphinothricin -> CoA + N-acetylphosphinothricin
Molecular weight: 21000 Da (determined by SDS-PAGE)
Cloning: a linear template for in vitro transcription and translation is created, the PAT gene is cloned into the vector pCR2.1TOPO, verified and subcloned into pET280 and pDOW1169 for expression in Escherichia coli or Pseudomonas fluorescens, respectively; overexpression in Escherichia coli Bl21(DE3) and Pseudomonas fluorescens strain DC454 requiring modification of the 5' end of the pat ORF, in vitro transcription and translation, optimization of the expression method, Pseudomonas fluorescens is the better host, the secondary structures in the 5' coding region of pat gene influences the expression efficiency, overview
Purification: for the purification of PAT from Pseudomonas fluorescens ammonium sulfate precipitation, a Source 15 Phenyl XK hydrophobic interaction column, and a Superdex 75 XK gel filtration column are used; recombinant enzyme from Pseudomonas fluorescens to homogeneity by ammonium sulfate fractionation, hydrophobic interaction chromatography, and gel filtration
Application: agriculture (since the presence of the PAT gene confers resistance to the host harboring it, this gene has been used extensively as a selectable marker for the transformation of a wide range of plants)
Names used: Pat; phosphinothricin N-acetyltransferase

Vinnemeier, J.; Droege-Laser, W.; Pistorius, E.K.; Broer, I. Purification and partial characterization of the Streptomyces viridochromogenes Tue494 phosphinothricin-N-acetyltransferase mediating resistance to the herbicide phosphinothricin in transgenic plants (1995), Z. Naturforsch. C, 50, 796-805.
Organisms: Streptomyces viridochromogenes, Streptomyces viridochromogenes Tue494
Natural substrates and products: the enzyme confers resistance to the herbicide phosphinothricin [Streptomyces viridochromogenes, Streptomyces viridochromogenes Tue494]
Subunits: dimer (2 * 20000, about, recombinant enzyme) [Streptomyces viridochromogenes]
Molecular weight: 20000 Da (2 * 20000, about, recombinant enzyme) [Streptomyces viridochromogenes]; 40000 Da (recombinant enzyme, gel filtration) [Streptomyces viridochromogenes]
Cloning: overexpression in Escherichia coli [Streptomyces viridochromogenes]
Purification: recombinant enzyme from Escherichia coli by ammonium sulfate fractionation, anion exchange, hydrophobic interaction, and hydroxylapatite chromatography, followed by gel filtration, to about 90% purity [Streptomyces viridochromogenes]
Names used: Pat [Streptomyces viridochromogenes]; phosphinothricin-N-acetyltransferase [Streptomyces viridochromogenes]

Zhang, W.; Yang, T.; Jiang, C.; Jiao, K. DNA hybridization and phosphinothricin acetyltransferase gene sequence detection based on zirconia/nanogold film modified electrode (2008), Appl. Surf. Sci., 254, 4750-4756.
Organisms: Embryophyta
Protein: transgenic plants
Natural substrates and products: acetyl-CoA + phosphinothricin -> CoA + N-acetylphosphinothricin
Application: analysis (the electrochemical DNA biosensor is used to the detection of the PAT gene sequence, which is one of screening detection genes ot the transgenic plants)
Names used: Pat; phosphinothricin acetyltransferase

Davies, A.M.; Tata, R.; Beavil, R.L.; Sutton, B.J.; Brown, P.R. l-Methionine sulfoximine, but not phosphinothricin, is a substrate for an acetyltransferase (gene PA4866) from Pseudomonas aeruginosa: structural and functional studies (2007), Biochemistry, 46, 1829-1839.
Organisms: Pseudomonas aeruginosa
Protein: pitA (Q9HUU7) (putative uncharacterized protein)
Substrates and products: acetyl-CoA + L-methionine sulfone -> ?; acetyl-CoA + L-methionine sulfoximine -> ? (enzyme has no activity towards phosphinothricin)
KM: 0.03 mM for acetyl-CoA (apparent KM); 1.3 mM for L-methionine sulfoximine (apparent KM); 1.3 mM for L-methionine sulfone (apparent KM)
kcat: 505 s-1 for L-methionine sulfoximine (apparent Kcat); 610 s-1 for L-methionine sulfone (apparent Kcat)
Variants: Depp4 (mutant, in which pita is inactivated through an in-frame deletion)
pH optimum: 7.2 (activity assay)
Temperature optimum: 37 °C (activity assay)
Crystal structure: a high-resolution, 1.55 A, crystal structure of pita in complex with L-methionine sulfoximine is solved
Cloning: into the vector pET24a for expression in Escherichia coli BL21DE3 cells
Names used: phosphinothricin acetyltransferase; PitA

Jin, K.; Zhang, Y.; Luo, Z.; Xiao, Y.; Fan, Y.; Wu, D.; Pei, Y. An improved method for Beauveria bassiana transformation using phosphinothricin acetyltransferase and green fluorescent protein fusion gene as a selectable and visible marker (2008), Biotechnol. Lett., 30, 1379-1383.
Organisms: Beauveria bassiana
Protein: an improved transformation method for Beauveria bassiana is developed, therefore a new expression vector carrying the bar gene as a marker is constructed, the bar gene is originally isolated from Streptomyces hygroscopicus and Streptomyces viridochromogenes
Natural substrates and products: acetyl-CoA + phosphinothricin -> CoA + N-acetylphosphinothricin
Cloning: into the vector pBFT, the new construct contains the marker genes for phosphinothricin acetyltransferase and green fluorescence protein as a fusion sequence bar::egfp
Application: biotechnology (an improved transformation method for biocontrol agent, Beauveria bassiana, is developed)
Names used: BAR; phosphinothricin acetyltransferase

Shim, Y.Y.; Shin, W.S.; Moon, G.S.; Kim, K.H. Quantitative analysis of phosphinothricin-N-acetyltransferase in genetically modified herbicide tolerant pepper by an enzyme-linked immunosorbent assay (2007), J. Microbiol. Biotechnol., 17, 681-684.
Organisms: Capsicum annuum
Protein: the bar gene is originally isolated from Streptomyces hygroscopicus and Streptomyces viridochromogenes
Natural substrates and products: acetyl-CoA + phosphinothricin -> CoA + N-acetylphosphinothricin
Molecular weight: 28000 Da (determined by SDS-PAGE and Western Blot analysis)
Cloning: into the pQE31 vector for expression in Escherichia coli M15 cells
Purification: the recombinant protein is purified by Ni2+ affinity chromatography and used for the production of polyclonal antibodies, for Western blot analysis the protein is extracted from peppers
Application: analysis (an immunoassay method is developed to quantitatively detect phosphinothricin-N-acetyltransferase encoded by the Bialaphos resistance gene in genetically modified pepper)
Names used: Pat; phosphinothricin-N-acetyltransferase

Yun, C.S.; Hasegawa, H.; Nanamiya, H.; Terakawa, T.; Tozawa, Y. Novel bacterial N-acetyltransferase gene for herbicide detoxification in land plants and selection maker in plant transformation (2009), Biosci. Biotechnol. Biochem., 73, 1000-1006.
Organisms: Nocardia sp. AB2253
Protein: B0I560 (soil isolate)
Substrates and products: acetyl-CoA + 5,5'-dithiobis-(2-nitrobenzoic acid) -> CoA + 5-thio-2-nitrobenzoic acid; acetyl-CoA + L-phosphinothricin => CoA + L-N-acetylphosphinothricin; acetyl-CoA + methionine sulfone -> CoA + ?
Cofactors: acetyl-CoA
KM: 2.2 mM for L-phosphinothricin; 14.31 mM for methionine sulfone
Function: metabolism (detoxification of the nonselective herbicide phosphinothricin, commercial named Roundup Ready, Finale or Basta)
Molecular weight: 19600 Da (SDS-PAGE)
pH optimum: 8.5 (in Tris buffer)
pH range: 7-9.5 (Catalytic activity reaches a maximum at pH 8 to pH 8.5. In Tris buffer at pH 7 and pH 9.5 20-30% catalytic activity remains. In phosphate buffer, the activity at pH 7 and pH 6.5 is 15% and 10%, respectively. At pH 6 the enzyme shows no activity.)
Cloning: expressed as chimeric protein in Escherichia coli and in pea chloroplasts after transformation with Agrobacterium tumefaciens
Application: agriculture (creation of herbicide resistant plants); biotechnology (creation of herbicide resistant plants)
Names used: MAT; methionine sulfone N-acetyltransferase; phosphinothricin-N-acetyltransferase

Álvarez, R.; Álvarez, J.; Humara, J.; Revilla, Á.; Ordás, R. Genetic transformation of cork oak (Quercus suber L.) for herbicide resistance (2009), Biotechnol. Lett., 31, 1477-1483.
Organisms: Streptomyces hygroscopicus
Protein: bar (P16426)
Substrates and products: phosphinothricin + acetyl-CoA -> L-N-acetylphosphinothricin + CoA
Specific activity: Enzymatic PAT activity is different in several transgenic lines, but not detectable in wild-type plants. Transgenic lines with lower enzyme activity are sensitive to higher concentrations of phosphinothricin.
Cloning: expressed in Quercus suber after transformation with Agrobacterium tumefaciens
Application: biotechnology (the bar gene is introduced into the cork oak genome to create resistance to the broad-spectrum herbicide phosphinothricin, commercially named Basta, Roundup Ready or Finale)
Names used: BAR; phosphinothricin acetyltransferase

Kita, Y.; Hanafy, M.; Deguchi, M.; Hasegawa, H.; Terakawa, T.; Kitamura, K.; Ishimoto, M. Generation and characterization of herbicide-resistant soybean plants expressing novel phosphinothricin N-acetyltransferase genes (2009), Breed. Sci., 59, 245-251.
Organisms: Nocardia sp., Streptomyces sp., Streptomyces sp. AB3534
Protein: soil isolate [Nocardia sp.]; soil isolate, DDBJ no. DD355820 [Streptomyces sp., Streptomyces sp. AB3534]
Substrates and products: phosphinothricin + acetyl-CoA -> L-N-acetylphosphinothricin + CoA [Nocardia sp., Streptomyces sp., Streptomyces sp. AB3534]
Specific activity: 0.0177 µmol/min/mg (at 30°C, enzyme activity in crude extract of the transgenic soybean line h-7, in wild-type plants no activity is detectable) [Streptomyces sp.]; 0.0221 µmol/min/mg (at 30°C, enzyme activity in crude extract of the transgenic soybean line m-12, in wild-type plants no activity is detectable) [Nocardia sp.]; 0.0357 µmol/min/mg (at 30°C, enzyme activity in crude extract of the transgenic soybean line h-9, in wild-type plants no activity is detectable) [Streptomyces sp.]
Molecular weight: 21000 Da (SDS-PAGE) [Nocardia sp., Streptomyces sp.]
Cloning: expressed in soybean after transformation with Agrobacterium tumefaciens [Nocardia sp., Streptomyces sp.]
Application: agriculture (creation of herbicide resistant plants) [Nocardia sp., Streptomyces sp.]; biotechnology (creation of herbicide resistant plants) [Nocardia sp., Streptomyces sp.]
Names used: hpat [Streptomyces sp.]; MAT [Nocardia sp.]; methionine sulfone N-acetyltransferase [Nocardia sp.]; phosphinothricin-N-acetyltransferase [Nocardia sp., Streptomyces sp.]

Randhawa, G.J.; Chhabra, R.; Singh, M. Multiplex PCR-based simultaneous amplification of selectable marker and reporter genes for the screening of genetically modified crops (2009), J. Agric. Food Chem., 57, 5167-5172.
Organisms: Streptomyces hygroscopicus, Streptomyces viridochromogenes
Protein: bar (P16426) [Streptomyces hygroscopicus]; pat (Q57146) [Streptomyces viridochromogenes]
Application: analysis (use of pat as marker gene for the screening of genetically modified crops) [Streptomyces hygroscopicus, Streptomyces viridochromogenes]
Names used: Pat [Streptomyces viridochromogenes]; phosphinothricin-N-acetyltransferase [Streptomyces hygroscopicus, Streptomyces viridochromogenes]

Grohmann, L.; Bruenen-Nieweler, C.; Nemeth, A.; Waiblinger, H.U. Collaborative trial validation studies of real-time PCR-based GMO screening methods for detection of the bar gene and the ctp2-cp4epsps construct (2009), J. Agric. Food Chem., 57, 8913-8920.
Organisms: Streptomyces hygroscopicus
Application: analysis (use of phosphinothricin acetyltransferase gene as marker for the screening of genetically modified crops)
Names used: phosphinothricin acetyltransferase

Sun, H.; Kang, H.; Bae, T.; Cho, T.; Kim, J.; Lim, P.; Riu, K.; Lee, H. Assessment of phosphinothricin acetyltransferase (PAT) degradation from transgenic zoysiagrass digested with simulated gastric fluid (SGF) (2010), J. Plant Biol., 53, 113-120.
Organisms: Streptomyces hygroscopicus
Substrates and products: acetyl-CoA + L-phosphinothricin -> CoA + L-N-acetylphosphinothricin
Molecular weight: 30000 Da (SDS-PAGE)
Stability: The degradability of purificated PAT obtained from Escherichia coli in simulated gastric fluid is clearly apparent within at least 30 s. However, PAT degradation in leaf tissue powder from zoysia grass is significantly delayed, but complete within at least 5 min.
Cloning: expressed in Escherichia coli and in genetically modified zoysia grass Zoysia matrella
Names used: Pat; phosphinothricin acetyltransferase

Gao, C.; Liu, J.; Nielsen, K.K. Agrobacterium-mediated transformation of meadow fescue (Festuca pratensis Huds.) (2009), Plant Cell Rep., 28, 1431-1437.
Organisms: Streptomyces hygroscopicus
Cloning: expressed in Festuca pratensis after transformation with Agrobacterium tumefaciens
Application: agriculture (creation of herbicide resistant plants); biotechnology (creation of herbicide resistant plants)
Names used: phosphinothricin acetyltransferase

Kim, H.J.; Lee, S.M.; Kim, J.K.; Ryu, T.H.; Suh, S.C.; Cho, H.S. Expression of PAT and NPT II proteins during the developmental stages of a genetically modified pepper developed in Korea (2010), J. Agric. Food Chem., 58, 10906-10910.
Organisms: Streptomyces sp.
Protein: gene pat
Source tissue: leaf (anthesis); PAT tissue and developmental stage expression pattern, overview; root (low level expression)
Cloning: gene pat, expression in Capsicum annuum var. Subicho through Agrobacterium-mediated transformation, expression is highest in leaves, followed by stems, pollen, fruits, and lowest in roots
Names used: Pat

Brown, R.; Raboy, V.; Bregitzer, P. Unintended consequences: High phosphinothricin acetyltransferase activity related to reduced fitness in barley (2013), In Vitro Cell. Dev. Biol. Plant, 49, 240-247.
Organisms: Streptomyces hygroscopicus
Protein: bar (P16426)
Application: agriculture (use of the bar gene encoding phosphinothricin acetyltransferase as selectable marker in barley. Enzyme activities vary in eight near isogenic lines that show a range of phenotypes (apparently normal to abnormal and nonviable) when homozygous for bar. Fitness of plants is clearly and negatively correlated with phosphinothricin acetyltransferase activity)

Wu, G.; Yuan, M.; Wei, L.; Zhang, Y.; Lin, Y.; Zhang, L.; Liu, Z. Characterization of a novel cold-adapted phosphinothricin N-acetyltransferase from the marine bacterium Rhodococcus sp. strain YM12 (2014), J. Mol. Catal. B, 104, 23-28.
Organisms: Rhodococcus sp., Rhodococcus sp. YM12
Protein: M1EYW6 [Rhodococcus sp., Rhodococcus sp. YM12]
Substrates and products: acetyl-CoA + L-methionine sulfoximine -> ? [Rhodococcus sp., Rhodococcus sp. YM12]; acetyl-CoA + L-phosphinothricin -> CoA + L-N-acetylphosphinothricin [Rhodococcus sp., Rhodococcus sp. YM12]; no substrate: glyphosate [Rhodococcus sp., Rhodococcus sp. YM12]
KM: 0.076 mM for L-phosphinothricin (pH 8.0, 35°C) [Rhodococcus sp.]; 0.156 mM for L-methionine sulfoximine (pH 8.0, 35°C) [Rhodococcus sp.]
kcat: 0.5 s-1 for L-methionine sulfoximine (pH 8.0, 35°C) [Rhodococcus sp.]; 2.18 s-1 for L-phosphinothricin (pH 8.0, 35°C) [Rhodococcus sp.]
Subunits: x * 44000, recombinant GST-fusion protein [Rhodococcus sp.]
Molecular weight: 44000 Da (x * 44000, recombinant GST-fusion protein) [Rhodococcus sp.]
pH range: 8 [Rhodococcus sp.]
Temperature optimum: 35 °C [Rhodococcus sp.]
Temperature range: 10 °C (more than 50% of maximum activity) [Rhodococcus sp.]
Thermal stability: 30 °C (80 min, more than 80% residual activity) [Rhodococcus sp.]; 50 °C (100 min, 60% residual activity) [Rhodococcus sp.]
Crystal structure: molecular modeling of structure. Enzyme is a dimer. Ring stacking and a salt bridge derived from residues His114-Trp152 and Arg72-Glu82, respectively, are important forces for the subunit interaction [Rhodococcus sp.]
Cloning: expression in Escherichia coli [Rhodococcus sp.]

Carbonari, C.; Latorre, D.; Gomes, G.; Velini, E.; Owens, D.; Pan, Z.; Dayan, F. Resistance to glufosinate is proportional to phosphinothricin acetyltransferase expression and activity in LibertyLink and WideStrike cotton (2016), Planta, 243, 925-33.
Organisms: Streptomyces hygroscopicus, Streptomyces hygroscopicus ATCC 21705, Streptomyces viridochromogenes
Protein: bar (P16426) [Streptomyces hygroscopicus, Streptomyces hygroscopicus ATCC 21705]
Function: physiological function (insertion of the gene encoding phosphinothricin acetyltransferase has resulted in cotton plants resistant to the herbicide glufosinate. Resistance to glufosinate is proportional to phosphinothricin acetyltransferase expression and activity in LibertyLink and WideStrike cotton) [Streptomyces viridochromogenes, Streptomyces hygroscopicus]
Source tissue: commercial preparation [Streptomyces viridochromogenes, Streptomyces hygroscopicus]
Names used: BAR [Streptomyces viridochromogenes, Streptomyces hygroscopicus]

Wang, C.; Lee, T.C.; Crowley, K.S.; Bell, E. Purification of phosphinothricin acetyltransferase using Reactive Brown 10 affinity in a single chromatography step (2013), Protein Expr. Purif., 90, 129-134.
Organisms: Streptomyces hygroscopicus
Protein: bar (P16426)
Purification: simple, time-saving, inexpensive and reproducible purification method employs a single chromatography step using a reactive dye resin, Reactive brown 10-agarose. Reactive brown 10 preferentially binds the phosphinothricin acetyltransferase protein, which can then be specifically released by acetyl-CoA. Phosphinothricin acetyltransferase protein can be purified to homogeneity from cottonseed with high recovery efficiency and enzymatically active

Cui, Y.; Liu, Z.; Li, Y.; Zhou, F.; Chen, H.; Lin, Y. Application of a novel phosphinothricin N-acetyltransferase (RePAT) gene in developing glufosinate-resistant rice (2016), Sci. Rep., 6, 21259.
Organisms: Rhodococcus sp., Rhodococcus sp. YM12
Protein: M1EYW6 [Rhodococcus sp., Rhodococcus sp. YM12]
Function: physiological function (transgenic expression in Oryza sativa renders plants resisitant to glufosinate) [Rhodococcus sp.]
Application: agriculture (expression of PAT gene in Oryza sativa japonica variety Zhonghua11, results in a large number of independent T0 transgenic plants, most of which grow normally under high-concentration glufosinate treatment. The expression of PAT has no adverse effect on the agronomic performance of the T2 progenies. Definite glufosinate resistance of the selected transgenic plants is related to the expression of PAT. The inheritance and expression of PAT in two transgenic plants is stable. The agronomic performance of the transgenic plant is not affected by high dosage of glufosinate (5000 g per ha)) [Rhodococcus sp.]